A human signalling or metabolic network element (an asterisk marks a variant)

[Definition]
[BRAF*->MEK] (Trametinib,Cobimetinib,Binimetinib) -| MEK

[Steps]
1. [BRAF*->MEK] (Trametinib,Cobimetinib,Binimetinib) ([N00013] (Trametinib dimethyl sulfoxide (JAN/USAN), Cobimetinib fumarate (USAN), Binimetinib (JAN/USAN/INN))) inhibits MEK (MAP2K1, MAP2K2).

[Variants]
  673v1  BRAF mutation

[Perturbants]
  D10176  Trametinib dimethyl sulfoxide
  D10615  Cobimetinib fumarate
  D10604  Binimetinib

[Genes]
  BRAF; B-Raf proto-oncogene, serine/threonine kinase (GeneID 673)
  MAP2K1; mitogen-activated protein kinase kinase 1 (GeneID 5604)
  MAP2K2; mitogen-activated protein kinase kinase 2 (GeneID 5605)

This network is Kinase inhibitor to MEK downstream of BRAF mutation.
KEGG network element N10008, Homo sapiens
Type: Drug target

[Network maps]
  ERK signaling (nt06210)
  Melanoma (nt06268)
  Thyroid cancer (nt06274)

[References]
  Jing J et al. Comprehensive predictive biomarker analysis for MEK inhibitor GSK1120212. Mol Cancer Ther 11:720-9 (2012) doi:10.1158/1535-7163.MCT-11-0505
  Flaherty KT et al. Improved survival with MEK inhibition in BRAF-mutated melanoma. N Engl J Med 367:107-14 (2012) doi:10.1056/NEJMoa1203421
